Organism: Shewanella oneidensis (strain ATCC 700550 / JCM 31522 / CIP 106686 / LMG 19005 / NCIMB 14063 / MR-1)

Sub-pathway: spermidine from putrescine
Step 1 of 1: Polyamine aminopropyltransferase, gene speE (SO_3763), UniProt Q8EAX8, EC 2.5.1.16
  S-adenosyl 3-(methylsulfanyl)propylamine + putrescine = S-methyl-5'-thioadenosine + spermidine + H(+) [RHEA:12721]
  Location: Cell membrane; Multi-pass membrane protein
  Evidence for the pathway: by sequence model

Pathway: spermidine biosynthesis (amine and polyamine biosynthesis) in Shewanella oneidensis (strain ATCC 700550 / JCM 31522 / CIP 106686 / LMG 19005 / NCIMB 14063 / MR-1).
